Chlorobenzene
KEGG compound C06990
Also called: Monochlorobenzene; Benzene chloride; Phenyl chloride

## Properties
  Formula: C6H5Cl
  Exact mass: 112.0080
  Mol weight: 112.56

## Reactions
  5,6-Dichloro-1,3-cyclohexadiene <=> Chlorobenzene + Cl- + H+ (R05535)
  1,4-Dichlorobenzene <=> Chlorobenzene (R06850)
  Chlorobenzene + Oxygen + NADH + H+ <=> 3-Chloro-cis-1,2-dihydroxycyclohexa-3,5-diene + NAD+ (R06856, EC 1.14.12.26)

## Pathways
  Chlorocyclohexane and chlorobenzene degradation (map00361)
  Microbial metabolism in diverse environments (map01120)
  Degradation of aromatic compounds (map01220)

## Cross-references
  CAS: 108-90-7
  PubChem: 9203
  ChEBI: 28097
  PDB-CCD: 8CL[PDBj]
  J-GLOBAL: J2.869J
